RBM7
Organism: Homo sapiens
Identifier: Q9Y580
Protein name: RNA-binding protein 7

Regulation collected from pathway and interaction resources:
Signalling regulators without a cited paper, each acts on RBM7: MAPKAPK2 [PhosphoSite]
AR (Androgen receptor) regulates transcription of RBM7 [HTRIdb; PMID 20610535]
Phosphorylation at Ser136 by MAPKAPK2 [PhosphoSite]
Phosphorylation at Ser204 by MAPKAPK2 [PhosphoSite]
Binding partners, no direction known: CCDC85B [HPRD, SPIKE; PMID 16189514]; HMG20A [HPRD, SPIKE; PMID 16189514]; HNRNPK [HPRD, SPIKE; PMID 16189514, 16713569]; KHDRBS3 [HPRD, SPIKE; PMID 16189514]; RBMX [HPRD, SPIKE; PMID 16189514]; SF3B2 [HINT, IntAct, Lit-BM-17; PMID 12634307, 27905398, 33961781, 22365833, 26186194]; SRSF3 [HPRD, Lit-BM-17; PMID 12634307]; ZCCHC8 [HINT, IntAct; PMID 26496610, 27905398, 29844170, 33961781, 35688134]

Intercellular roles and location: intracellular
NetPath pathways: Thymic stromal lymphopoietin (TSLP)